yeast-GEM: Transport [p, m]
Organism: Saccharomyces cerevisiae S288C
5 reactions.

- propionyl-CoA [peroxisome] <-> propionyl-CoA [mitochondrion]. propionyl-CoA transport, mitochondrial, no gene assigned. added for FA ester pathways (PR #190)
- butanoyl-CoA [peroxisome] <-> butanoyl-CoA [mitochondrion]. butyryl-CoA transport, mitochondrial, no gene assigned. added for FA ester pathways (PR #190)
- hexanoyl-CoA [peroxisome] <-> hexanoyl-CoA [mitochondrion]. hexanoyl-CoA transport, mitochondrial, no gene assigned. added for FA ester pathways (PR #190)
- octanoyl-CoA [peroxisome] <-> octanoyl-CoA [mitochondrion]. octanoyl-CoA transport, mitochondrial, no gene assigned. added for FA ester pathways (PR #190)
- decanoyl-CoA [peroxisome] <-> decanoyl-CoA [mitochondrion]. decanoyl-CoA transport, mitochondrial, no gene assigned. added for FA ester pathways (PR #190)